Candidate Homo sapiens genes, from OCR of the figure and alias matching: PRKD3, PLCD3, PITX2, PLCD1, PRKCQ, ATE1, PRKCZ, PRKCG, PLCB3, PRKCI, NMUR1, PLCZ1, PRKCE, PLCD4, PLCG1, PLCB1, PLCB4, PRKCA, PRKCD, PLCG2, PRKCH, PLCB2, PLCE1, PRKCB

Caption: Shown is a model where RGS4, RGS5, and RGS16 are cotranslationally degraded through serial Cys-2 modifications (see the main text). In this model, the heterovalent interaction of RF-C11 to the N-recognin family inhibits the degradation of these RGS proteins in cardiomyocytes, leading to their metabolic stabilization and inactivation of G protein signaling.
Paper: Multivalency-Assisted Control of Intracellular Signaling Pathways: Application for Ubiquitin-Dependent N-End Rule Pathway. Shashikanth M. Sriram, et al. Chem Biol. ;16(2):121-131. PMC2665046, Figure 6
Pathway figure: Multivalency-Assisted Control of Intracellular Signaling Pathways: Application for Ubiquitin-Dependent N-End Rule Pathway
